MNXR191570: reaction in the MetaNetX namespace

Reaction: NAD(P) (MNXM137) + a hydroxylamino group-containing compound (MNXM19908) = NAD(P)H (MNXM162231) + Nitroaromatic-Ox-Compounds (MNXM19907)
Not balanced or not checked.
EC numbers: 1.7.1.-

The same reaction in each source database:
- ModelSEED rxn40963: NADH-P-OR-NOP + Nitroaromatic-Ox-Compounds = NAD-P-OR-NOP + Nitroaromatic-Red-Compounds
